Pathway figure: KEGG pathway for insulin signaling
Paper: Insulin stimulated MCF7 breast cancer cells: Proteome dataset. Hetal A. Sarvaiya, et al. Data Brief. 2016 Dec;9:579-584. PMC5064990, F3
Candidate Homo sapiens genes, from OCR of the figure and alias matching: INS, INSR, TSC2, RHEB, BAD, MTOR, GRB2

Caption: KEGG pathway for insulin signaling. Proteins identified in the MCF7 cell extract are marked on the diagram.
